Curated chemical-gene interactions, Comparative Toxicogenomics Database (part 2 of 2)
Organism: Mus musculus

- the compound inhibits the reaction [Rosiglitazone results in increased expression of SOD2 mRNA] (PMID 19226370)
- the compound inhibits the reaction [Diethylstilbestrol results in increased expression of SREBF1 protein] (PMID 22710028)
- the compound inhibits the reaction [[Alitretinoin co-treated with 15-deoxy-delta(12,14)-prostaglandin J2] results in decreased expression of TGFB1 mRNA] (PMID 16611854)
- the compound affects the reaction [caryophyllene inhibits the reaction [lipopolysaccharide, E coli O55-B5 results in increased secretion of TNF protein]] (PMID 30620895)
- the compound inhibits the reaction [geraniol inhibits the reaction [[lipopolysaccharide, E coli O55-B5 co-treated with Galactosamine] results in increased expression of TNF protein]] (PMID 30550845)
- the compound inhibits the reaction [ligustilide inhibits the reaction [lipopolysaccharide, E coli O55-B5 results in increased expression of TNF mRNA]] (PMID 33130971)
- the compound inhibits the reaction [ligustilide inhibits the reaction [lipopolysaccharide, E coli O55-B5 results in increased secretion of TNF protein]] (PMID 33130971)
- the compound inhibits the reaction [nuciferine inhibits the reaction [lipopolysaccharide, E coli O55-B5 results in increased secretion of TNF protein]] (PMID 30056259)
- the compound inhibits the reaction [Troglitazone promotes the reaction [Diethylhexyl Phthalate results in increased expression of TRIM17 protein]] (PMID 21856391)
- the compound inhibits the reaction [Rosiglitazone results in increased expression of TRP53 protein] (PMID 19226370)
- the compound inhibits the reaction [Harmine results in increased expression of UCP1 mRNA] (PMID 27805061)

Effects on cell and tissue processes:
- the compound inhibits the reaction [Troglitazone results in increased apoptotic process], in Osteoblasts, Cell Line (PMID 17363128)
- the compound inhibits the reaction [[KMT2A mutant form results in decreased susceptibility to hydroquinone] which results in increased cell population proliferation], in Bone Marrow Cells (PMID 37245849)
- the compound inhibits the reaction [Ursolic Acid inhibits the reaction [[IFNG protein co-treated with Lipopolysaccharides] results in decreased cell projection]], in Microglia, Cell Line (PMID 37019307)
- the compound affects the reaction [lipopolysaccharide, E coli O55-B5 results in decreased cellular metabolic process], in Brain, Microglia, Cells, Cultured (PMID 30620895)
- the compound inhibits the reaction [[LEPR protein affects DNA modification] which affects the abundance of 8-Hydroxy-2'-Deoxyguanosine], in Testis (PMID 35472412)
- the compound inhibits the reaction [[1-Methyl-3-isobutylxanthine co-treated with Dexamethasone co-treated with INS protein] results in increased fat cell differentiation], in 3T3-L1 Cells (PMID 30920877)
- the compound inhibits the reaction [2-ethylhexyldiphenylphosphate results in increased fat cell differentiation], in 3T3-L1 Cells (PMID 31812418)
- the compound inhibits the reaction [daidzein promotes the reaction [[1-Methyl-3-isobutylxanthine co-treated with Dexamethasone co-treated with INS protein] results in increased fat cell differentiation]], in 3T3-L1 Cells (PMID 30920877)
- the compound inhibits the reaction [[daidzein promotes the reaction [[1-Methyl-3-isobutylxanthine co-treated with Dexamethasone co-treated with INS protein] results in increased fat cell differentiation]] which results in increased expression of FABP4 mRNA], in 3T3-L1 Cells (PMID 30920877)
- the compound inhibits the reaction [[daidzein promotes the reaction [[1-Methyl-3-isobutylxanthine co-treated with Dexamethasone co-treated with INS protein] results in increased fat cell differentiation]] which results in increased expression of PCK1 mRNA], in 3T3-L1 Cells (PMID 30920877)
- the compound inhibits the reaction [[daidzein promotes the reaction [[1-Methyl-3-isobutylxanthine co-treated with Dexamethasone co-treated with INS protein] results in increased fat cell differentiation]] which results in increased expression of PLAAT3 mRNA], in 3T3-L1 Cells (PMID 30920877)
- the compound inhibits the reaction [Genistein promotes the reaction [[1-Methyl-3-isobutylxanthine co-treated with Dexamethasone co-treated with INS protein] results in increased fat cell differentiation]], in 3T3-L1 Cells (PMID 30920877)
- the compound inhibits the reaction [[Genistein promotes the reaction [[1-Methyl-3-isobutylxanthine co-treated with Dexamethasone co-treated with INS protein] results in increased fat cell differentiation]] which results in increased expression of FABP4 mRNA], in 3T3-L1 Cells (PMID 30920877)
- the compound inhibits the reaction [[Genistein promotes the reaction [[1-Methyl-3-isobutylxanthine co-treated with Dexamethasone co-treated with INS protein] results in increased fat cell differentiation]] which results in increased expression of PCK1 mRNA], in 3T3-L1 Cells (PMID 30920877)
- the compound inhibits the reaction [[Genistein promotes the reaction [[1-Methyl-3-isobutylxanthine co-treated with Dexamethasone co-treated with INS protein] results in increased fat cell differentiation]] which results in increased expression of PLAAT3 mRNA], in 3T3-L1 Cells (PMID 30920877)
- the compound inhibits the reaction [perfluorohexanesulfonic acid results in increased fat cell differentiation], in Bone Marrow, Mesoderm, Cells (PMID 39111555)
- the compound inhibits the reaction [Rosiglitazone promotes the reaction [[1-Methyl-3-isobutylxanthine co-treated with Dexamethasone co-treated with INS protein] results in increased fat cell differentiation]], in 3T3-L1 Cells (PMID 30920877)
- the compound inhibits the reaction [[Rosiglitazone promotes the reaction [[1-Methyl-3-isobutylxanthine co-treated with Dexamethasone co-treated with INS protein] results in increased fat cell differentiation]] which results in increased expression of FABP4 mRNA], in 3T3-L1 Cells (PMID 30920877)
- the compound inhibits the reaction [[Rosiglitazone promotes the reaction [[1-Methyl-3-isobutylxanthine co-treated with Dexamethasone co-treated with INS protein] results in increased fat cell differentiation]] which results in increased expression of PCK1 mRNA], in 3T3-L1 Cells (PMID 30920877)
- the compound inhibits the reaction [[Rosiglitazone promotes the reaction [[1-Methyl-3-isobutylxanthine co-treated with Dexamethasone co-treated with INS protein] results in increased fat cell differentiation]] which results in increased expression of PLAAT3 mRNA], in 3T3-L1 Cells (PMID 30920877)
- the compound promotes the reaction [Dibutyl Phthalate results in increased lactate dehydrogenase activity], in Neocortex, Neurons, Cells, Cultured (PMID 27581038)
- the compound promotes the reaction [tetrabromobisphenol A results in increased lactate dehydrogenase activity], in Neurons, Cells, Cultured (PMID 24132472)
- the compound inhibits the reaction [[LEPR protein affects lipid catabolic process] which affects the abundance of 4-hydroxy-2-nonenal], in Testis (PMID 35472412)
- the compound inhibits the reaction [[Dexamethasone co-treated with INS1 protein co-treated with 1-Methyl-3-isobutylxanthine co-treated with perfluorooctanoic acid] results in increased lipid droplet formation], in 3T3-L1 Cells, Fibroblasts (PMID 29094436)
- the compound inhibits the reaction [diisononyl phthalate results in increased lipid droplet formation], in 3T3-L1 Cells (PMID 31546122)
- the compound inhibits the reaction [geraniol inhibits the reaction [[lipopolysaccharide, E coli O55-B5 co-treated with Galactosamine] results in increased lipid oxidation]], in Liver (PMID 30550845)
- the compound inhibits the reaction [geraniol inhibits the reaction [[[lipopolysaccharide, E coli O55-B5 co-treated with Galactosamine] results in increased lipid oxidation] which results in increased abundance of Malondialdehyde]], in Liver (PMID 30550845)
- the compound affects the reaction [LEPR protein affects male gonad development], in Testis (PMID 35472412)
- the compound promotes the reaction [APP protein modified form results in increased negative regulation of cell population proliferation], in Neocortex, Neurons, Cells, Cultured (PMID 30328325)
- the compound promotes the reaction [APP protein modified form results in increased negative regulation of cell population proliferation], in Neural Stem Cells, Cell Line, Tumor (PMID 30328325)
- the compound results in increased negative regulation of response to drug, in Lung (PMID 29408570)
- [the compound results in increased negative regulation of response to drug] which results in decreased susceptibility to Berberine, in Lung (PMID 29408570)
- the compound inhibits the reaction [Ursolic Acid inhibits the reaction [Paclitaxel results in decreased neuronal signal transduction]], in Sciatic Nerve (PMID 38437959)
- the compound inhibits the reaction [Ursolic Acid inhibits the reaction [Paclitaxel results in decreased neuron projection]], in Foot, Nerve Fibers (PMID 38437959)
- the compound affects the reaction [caryophyllene inhibits the reaction [[lipopolysaccharide, E coli O55-B5 affects nitric oxide transport] which results in increased secretion of Nitric Oxide]], in Brain, Microglia, Cells, Cultured (PMID 30620895)
- the compound inhibits the reaction [nuciferine inhibits the reaction [[lipopolysaccharide, E coli O55-B5 affects nitrite transport] which results in increased secretion of Nitrites]], in Microglia, Cell Line, Transformed (PMID 30056259)
- the compound promotes the reaction [APP protein modified form results in increased positive regulation of apoptotic process], in Neocortex, Neurons, Cells, Cultured (PMID 30328325)
- the compound promotes the reaction [APP protein modified form results in increased positive regulation of apoptotic process], in Neural Stem Cells, Cell Line, Tumor (PMID 30328325)
- the compound inhibits the reaction [Berberine inhibits the reaction [Bleomycin results in increased positive regulation of collagen biosynthetic process]], in Lung (PMID 29408570)
- the compound inhibits the reaction [JZL 184 inhibits the reaction [Sulfur Dioxide results in increased positive regulation of excitatory postsynaptic potential]], in Hippocampus (PMID 26209559)
- the compound inhibits the reaction [[bisphenol A co-treated with 1-Methyl-3-isobutylxanthine co-treated with INS protein] results in increased positive regulation of fat cell differentiation], in 3T3-L1 Cells (PMID 27273607)
- the compound inhibits the reaction [[bisphenol S co-treated with 1-Methyl-3-isobutylxanthine co-treated with INS protein] results in increased positive regulation of fat cell differentiation], in 3T3-L1 Cells (PMID 27273607)
- the compound inhibits the reaction [[Rosiglitazone co-treated with 1-Methyl-3-isobutylxanthine co-treated with INS protein] results in increased positive regulation of fat cell differentiation], in 3T3-L1 Cells (PMID 27273607)
- the compound inhibits the reaction [Rosiglitazone results in increased positive regulation of fat cell differentiation], in 3T3-L1 Cells (PMID 31546122)
- the compound inhibits the reaction [[gypenoside LXXV results in increased positive regulation of glucose import] which results in increased uptake of Glucose], in Brain (PMID 35192202)
- the compound results in decreased positive regulation of locomotion, in Stomatognathic System (PMID 30217539)
- the compound inhibits the reaction [Cannabidiol inhibits the reaction [lipopolysaccharide, E. coli O26-B6 results in increased positive regulation of microglial cell activation]], in Microglia, Cells, Cultured (PMID 30217539)
- the compound promotes the reaction [APP protein modified form results in increased positive regulation of NF-kappaB transcription factor activity], in Neural Stem Cells, Cell Line, Tumor (PMID 30328325)
- the compound promotes the reaction [APP protein modified form results in increased positive regulation of NF-kappaB transcription factor activity], in Neocortex, Neurons, Cells, Cultured (PMID 30328325)
- the compound inhibits the reaction [Cannabidiol inhibits the reaction [lipopolysaccharide, E. coli O26-B6 results in increased positive regulation of protein localization to nucleus]], in Microglia, Cells, Cultured (PMID 30217539)
- the compound inhibits the reaction [Cannabidiol inhibits the reaction [[lipopolysaccharide, E. coli O26-B6 results in increased positive regulation of protein localization to nucleus] which affects the localization of RELA protein]], in Microglia, Cells, Cultured (PMID 30217539)
- the compound results in decreased positive regulation of protein localization to nucleus, in Microglia, Cells, Cultured (PMID 30217539)
- [the compound results in decreased positive regulation of protein localization to nucleus] which affects the localization of RELA protein, in Microglia, Cells, Cultured (PMID 30217539)
- the compound inhibits the reaction [Cannabidiol inhibits the reaction [lipopolysaccharide, E. coli O26-B6 results in increased positive regulation of reactive oxygen species biosynthetic process]], in Microglia, Cells, Cultured (PMID 30217539)
- the compound results in decreased positive regulation of reactive oxygen species biosynthetic process, in Microglia, Cells, Cultured (PMID 30217539)
- the compound results in increased positive regulation of retinoic acid receptor signaling pathway, in Embryo, Mammalian, Fibroblasts, Cell Line (PMID 26820057)
- the compound affects the reaction [caryophyllene inhibits the reaction [[lipopolysaccharide, E coli O55-B5 affects prostaglandin secretion] which results in increased secretion of Dinoprostone]], in Brain, Microglia, Cells, Cultured (PMID 30620895)
- the compound inhibits the reaction [nuciferine inhibits the reaction [[lipopolysaccharide, E coli O55-B5 affects prostaglandin secretion] which results in increased secretion of Dinoprostone]], in Microglia, Cell Line, Transformed (PMID 30056259)
- the compound affects the reaction [caryophyllene inhibits the reaction [[lipopolysaccharide, E coli O55-B5 affects reactive oxygen species metabolic process] which results in increased abundance of Reactive Oxygen Species]], in Brain, Microglia, Cells, Cultured, Intracellular Space (PMID 30620895)
- the compound inhibits the reaction [gypenoside LXXV affects the reaction [[LEPR gene mutant form affects regulation of cholesterol metabolic process] which results in increased abundance of Cholesterol]], in Serum (PMID 35192202)
- the compound inhibits the reaction [gypenoside LXXV affects the reaction [[LEPR gene mutant form affects regulation of cholesterol metabolic process] which results in increased abundance of Cholesterol, HDL]], in Serum (PMID 35192202)
- the compound inhibits the reaction [gypenoside LXXV affects the reaction [[LEPR gene mutant form affects regulation of cholesterol metabolic process] which results in increased abundance of Cholesterol, LDL]], in Serum (PMID 35192202)
- the compound inhibits the reaction [Troglitazone results in decreased regulation of mitochondrial membrane potential], in Osteoblasts, Cell Line (PMID 17363128)
- the compound inhibits the reaction [gypenoside LXXV affects the reaction [[LEPR gene mutant form affects regulation of triglyceride metabolic process] which results in increased abundance of Triglycerides]], in Serum (PMID 35192202)
- the compound inhibits the reaction [Ursolic Acid inhibits the reaction [Paclitaxel results in increased response to heat]], in Foot (PMID 38437959)
- the compound inhibits the reaction [Ursolic Acid inhibits the reaction [Paclitaxel results in increased response to pain]], in Foot (PMID 38437959)
- the compound results in decreased response to xenobiotic stimulus, in Liver (PMID 30550845)
- the compound results in decreased response to xenobiotic stimulus, in Stomatognathic System (PMID 30217539)
- [the compound results in decreased response to xenobiotic stimulus] which results in decreased susceptibility to Cannabidiol, in Stomatognathic System (PMID 30217539)
- [the compound results in decreased response to xenobiotic stimulus] which results in decreased susceptibility to geraniol, in Liver (PMID 30550845)
- the compound inhibits the reaction [morin inhibits the reaction [COL2A1 protein results in increased T-helper 17 cell lineage commitment]], in Lymph Nodes (PMID 36121554)
- the compound inhibits the reaction [morin inhibits the reaction [[COL2A1 protein results in increased T-helper 17 cell lineage commitment] which results in increased expression of IL17A protein]], in Lymph Nodes (PMID 36121554)
- the compound inhibits the reaction [morin results in decreased T-helper 17 cell lineage commitment], in T-Lymphocytes, Cells, Cultured (PMID 36121554)
- the compound inhibits the reaction [[morin results in decreased T-helper 17 cell lineage commitment] which results in decreased expression of FASN mRNA], in T-Lymphocytes, Cells, Cultured (PMID 36121554)
- the compound inhibits the reaction [[morin results in decreased T-helper 17 cell lineage commitment] which results in decreased expression of FASN protein], in T-Lymphocytes, Cells, Cultured (PMID 36121554)
- the compound inhibits the reaction [[morin results in decreased T-helper 17 cell lineage commitment] which results in decreased expression of IL17A mRNA], in T-Lymphocytes, Cells, Cultured (PMID 36121554)
- the compound inhibits the reaction [[morin results in decreased T-helper 17 cell lineage commitment] which results in decreased expression of IL21 mRNA], in T-Lymphocytes, Cells, Cultured (PMID 36121554)
- the compound inhibits the reaction [[morin results in decreased T-helper 17 cell lineage commitment] which results in decreased expression of IL22 mRNA], in T-Lymphocytes, Cells, Cultured (PMID 36121554)
- the compound inhibits the reaction [[Dexamethasone co-treated with INS1 protein co-treated with 1-Methyl-3-isobutylxanthine co-treated with perfluorooctanoic acid] results in increased triglyceride biosynthetic process], in 3T3-L1 Cells, Fibroblasts (PMID 29094436)
- the compound affects the reaction [caryophyllene inhibits the reaction [[lipopolysaccharide, E coli O55-B5 affects urea transport] which results in decreased secretion of Urea]], in Brain, Microglia, Cells, Cultured (PMID 30620895)
- the compound inhibits the reaction [Telmisartan inhibits the reaction [15-Hydroxy-11 alpha,9 alpha-(epoxymethano)prosta-5,13-dienoic Acid results in increased vasoconstriction]], in Mesenteric Arteries (PMID 21156825)

Compound: 2-chloro-5-nitrobenzanilide (MeSH C457499)
